Caption: A possible function network of SolyWRKY Group III TFs in response to TYLCV infection
Paper: Members of WRKY Group III transcription factors are important in TYLCV defense signaling pathway in tomato (Solanum lycopersicum). Ying Huang, et al. BMC Genomics. 2016;17:788. PMC5055730, F13
Pathway figure: Possible function network of SolyWRKY Group III TFs in response to TYLCV infection
